NCK2 (NCK adaptor protein 2)
Signalling relations curated in SPIKE. Organism: Homo sapiens.

Interacts with: EFNB1 (IP) [PMID 16713569]; ERBB3 [PMID 16273093]; ABI2 (IP) [PMID 16189514, 16713569]; ERBB2 [PMID 16273093]; ILK (IP) [PMID 16713569]; HNRNPK (IP) [PMID 16189514, 16713569]; BCR (IP) [PMID 16713569]; ABI1 (IP) [PMID 16713569]; PKN2 (IP) [PMID 16713569]; PTK2 (IP) [PMID 16713569]; FXR2 (IP) [PMID 16189514, 16713569]; KIAA1217 (IP) [PMID 16189514, 16713569]; CPSF7 (IP) [PMID 16189514, 16713569]; ERBB4 [PMID 16729043]; DOCK1 (IP) [PMID 11240126, 16713569]; PDGFRB (IP) [PMID 16713569]; CPSF6 (IP) [PMID 16189514, 16713569]; PAK1 (IP) [PMID 16713569]; LIMS1 (IP) [PMID 16713569]; NTRK2 (IP) [PMID 16713569]; DDR1 [PMID 16337946]; NPHS1 (Y2H) [PMID 17145710]; ATN1 (IP) [PMID 16713569]; EGFR (IP) [PMID 1333046, 16713569]; NCKIPSD (IP) [PMID 16189514, 16713569]
Interacts with: EFNB2 (IP) [PMID 16713569]; CD3E (IP) [PMID 16713569]; DOK1 (IP) [PMID 16713569]; AXIN1 (IP) [PMID 16713569]; WBP11 (IP) [PMID 16189514, 16713569]; SOS1 (IP) [PMID 16713569]; SF3B4 (IP) [PMID 16189514, 16713569]; TRIP6 (IP) [PMID 16189514, 16713569]; CBLB (IP) [PMID 16189514, 16713569]; EEF1G (IP) [PMID 16169070, 16713569]